Relations of Homo sapiens MUC6 in Comparative Toxicogenomics Database, through Pathway Commons

MUC6 is affected by Arsenic [PMID 25304211]; Licochalcone B [PMID 33647349]; Resveratrol [PMID 23557933]; aristolochic acid A [PMID 33212167]; benzo[a]pyrene [PMID 27901495, 30157460]; bisphenol A [PMID 31601247]; ethylparaben [PMID 37690743]; fulvestrant [PMID 31601247]; iron dichloride [PMID 35984750]; leflunomide [PMID 28988120]; methotrexate [PMID 17400583]; ozone [PMID 35835166]; paracetamol [PMID 26690555]; sodium arsenite [PMID 29301061]; valproic acid [PMID 29154799].